Complex: SCF(TIR1) ubiquitin ligase complex, variant CUL1-RBX1A-ASK8
Organism: Arabidopsis thaliana
Complex Portal accession: CPX-1521
Also called: CRL1 complex; Cullin-RING Ligase 1 complex; Cullin-RING ubiquitin Ligase 1 complex; Cullin-Really Interesting New Gene E3 Ligase 1; Cullin-RING E3 ubiquitin ligase 1; SCF-TIR1 ubiquitin-ligase complex
Assembly: Heterotetramer

SCF-TIR1 is a member of the SCF (Skp1-Cullin-F-box) E3 ubiquitin ligase family, which catalyse the last step of ubiquitination cascade, promoting transfer of ubiquitin from an E2 enzyme to form a covalent bond with a substrate lysine. It perceives auxin signal and degrades Aux/IAA transcription repressors.

Properties: CUL1 is elongated and functions as a scaffold in the complex. ASK8 binds to the N-terminal region of CUL1 and acts as an adapter recruiting the F-box protein TIR1 which binds to indole-3-acetic acid (IAA) and the substrate, Aux/IAA transcription repressors. RBX1A binds to the C-terminal cullin-homology domain of CUL1 and recruits E2 enzyme. The leucine-rich repeat domain of TIR1 contains an inositol hexakisphosphate co-factor and recognizes auxin and the Aux/IAA polypeptide substrate through a single surface pocket. Anchored to the base of the TIR1 pocket, auxin binds to a partially promiscuous site. Docked on top of auxin, the Aux/IAA substrate peptide occupies the rest of the TIR1 pocket and completely encloses the hormone-binding site. By filling in a hydrophobic cavity at the protein interface, auxin enhances the TIR1-substrate interactions by acting as a molecular glue.

Gene Ontology: response to auxin (GO:0009733); SCF ubiquitin ligase complex (GO:0019005); auxin-activated signaling pathway (GO:0009734)

Components:
1. myo-inositol hexakisphosphate (CHEBI:17401), 1 copy
2. zinc(2+) (CHEBI:29105), 3 copies
3. TIR1 (Protein TRANSPORT INHIBITOR RESPONSE 1, UniProt Q570C0), 1 copy
4. RBX1A (RING-box protein 1a, UniProt Q940X7), 1 copy
5. CUL1 (Cullin-1, UniProt Q94AH6), 1 copy
6. ASK8 (SKP1-like protein 8, UniProt Q9LSY1), 1 copy

Ligands: indole-3-acetic acid (IAA) (CHEBI:16411)
EC: 2.3.2.27
Evidence: biological system reconstruction evidence based on inference from background scientific knowledge used in manual assertion (ECO:0005547)
References: PMID 17410169, PMID 21554755